YNCI0002W (SGD:S000006741)
GO-CAM causal activity model. Organism: Saccharomyces cerevisiae S288C.

Annotated activities:
- YNCI0002W acts in translational elongation [curator inference: PMID 9023104]
- YNCI0002W has triplet codon-amino acid adaptor activity [match to sequence model: PMID 9023104]
Other statements:
- YNCI0002W (located in cytosol) [curator inference: PMID 9023104]